Data on one enzyme class from the literature (BRENDA)
Reaction: 3-Oxalomalate = oxaloacetate + glyoxylate

Sekizawa, Y.; Maragoudakis, M.E.; King, T.E.; Cheldelin, V.H. Glutamate biosynthesis in an organism lacking a Krebs tricarboxylic acid cycle. V. Isolation of alpha-hydroxy-gamma-ketoglutarate (HGK) in Acetobacter suboxydans (1966), Biochemistry, 5, 2392-2398.
Organisms: Gluconobacter oxydans
Substrates and products: Oxaloacetate + glyoxylate -> 3-Oxalomalate

Enzyme: EC 4.1.3.13: Oxalomalate lyase.
Class: Lyases > Carbon-carbon lyases > Oxo-acid-lyases
Synonyms: Lyase, oxalomalate
KEGG pathways: Glyoxylate and dicarboxylate metabolism